MNXR195633: N-acetyl-D-glucosamine:oxygen 1-oxidoreductase

Reaction: H(+) (MNXM1) + N-acetyl-D-glucosaminate (MNXM2262) + H2O2 (MNXM732620) = N-acetyl-beta-D-glucosamine (MNXM2138) + O2 (MNXM735438) + H2O (WATER)
Mass and charge balanced.
EC numbers: 1.1.3.29 (N-acylhexosamine oxidase)

The same reaction in each source database:
- ModelSEED rxn15157 (N-acetyl-D-glucosamine:oxygen 1-oxidoreductase; N-acyl-D-hexosamine oxidase; N-acyl-D-hexosamine:oxygen 1-oxidoreductase; N-acyl-beta-D-hexosamine:oxygen 1-oxidoreductase; N-acylhexosamine oxidase; R01203): H2O + O2 + N-Acetyl-beta-D-glucosamine = H2O2 + H+ + N-Acetyl-D-glucosaminate
